Relations of Homo sapiens PRAM1 in Comparative Toxicogenomics Database, through Pathway Commons
Pathway Commons computed the links between genes from records about chemicals. Many just mean that two genes share a chemical or a treatment in the cited papers.

PRAM1 changes the state of JUN [PMID 15637062].
PRAM1 controls expression of MIR210; MIR23A; RARB.
PRAM1 is affected by 4-\{[(5,5,8,8-tetramethyl-5,6,7,8-tetrahydronaphthalen-2-yl)carbonyl]amino\}benzoic acid [PMID 16982809]; Arsenic Trioxide [PMID 15637062, 18941112, 29774349]; CGP 52608 [PMID 28238834]; Rosiglitazone [PMID 16982809]; S-(1,2-dichlorovinyl)-L-cysteine [PMID 35811015]; all-trans-retinoic acid [PMID 17218384, 18941112, 33167477]; bisphenol A [PMID 31601247]; butanal [PMID 26079696]; cisplatin [PMID 27594783]; dimethylarsinous acid [PMID 29774349]; ethylparaben [PMID 37690743]; fulvestrant [PMID 31601247]; hydrogen peroxide [PMID 18951874]; lipopolysaccharide [PMID 25613284, 35811015]; methylarsonous acid [PMID 29774349]; ozone [PMID 35430440]; testosterone [PMID 33359661]; titanium dioxide [PMID 19695317]; valproic acid [PMID 29154799].
PRAM1 is in a complex with RORA.